Pathway figure: Recent functional insights into the role of (p)ppGpp in bacterial physiology
Paper: Recent functional insights into the role of (p)ppGpp in bacterial physiology. Vasili Hauryliuk, et al. Nat Rev Microbiol. ;13(5):298-309. PMC4659695, F4

Caption: In E. coli, the salvage pathway (red) utilizes either guanosine (GUO), guanine (GUA), inosine (INO) and hypoxanthine (HPX) as substrates. Guanosine kinase (Gsk) converts nucleosides GUO and INO to GMP and IMP, respectively. The de novo pathway uses phosphoribosyl pyrophosphate (PRPP) as a starting compound for the multi-step synthesis of inosine 5′-monophosphate (IMP), which is further converted to GTP. The transformation is achieved in four steps: IMP is first converted into xanthosine monophosphate (XMP) by the IMP dehydrogenase GuaB, and the GMP synthase GuaA then converts XMP into guanosine monophosphate (GMP). GMP is transformed into the final product, GTP, via sequential rounds of phosphorylation: the GMP kinase Gmk catalyzes the conversion of GMP into guanosine diphosphate (GDP), which is then converted to guanosine triphosphate (GTP) by the nucleoside diphosphate kinase Ndk. Cellular GTP concentrations have dual effect on bacterial physiology. Until a certain threshold concentration, increasing the GTP level increases the growth rate. However, further increase leads to cytotoxic effects, and at high concentrations GTP inhibits growth, negatively affecting bacterial survival upon amino acid starvation. The specific targets of (p)ppGpp-mediated control vary according to species and differ in E. coli, _, B. subtilis and E. faecalis. In E. coli, (p)ppGpp inhibits the IMP dehydrogenase GuaB; in B. subtilis and E. faecalis (p)ppGpp inhibits hypoxanthine phosphoribosyltransferase (HprT, the enzyme that catalyzes both conversion of HPX to IMP and of GUA to GMP); in B. subtilis (p)ppGpp inhibits the GMP kinase Gmk.
